Olfr297 (MGI:MGI:3030131)
GO-CAM causal activity model. Organism: Mus musculus.

Annotated activities:
- Or14c45 acts causally upstream of or within sensory perception of smell [PMID 14611657]
- Or14c45 acts causally upstream of or within G protein-coupled receptor signaling pathway [PMID 14611657]
- Or14c45 has olfactory receptor activity [PMID 14611657]
Other statements:
- Or14c45 (located in membrane) [PMID 14611657]